MNXR133210: alcohol dehydrogenase [NAD(P)+]

Reaction: NADH (MNXM10) + H(+) (MNXM1) + pentanal (MNXM730613) = pentan-1-ol (MNXM12601) + NAD(+) (MNXM8)
Mass and charge balanced.
EC numbers: 1.1.1; 1.1.1.1 (alcohol dehydrogenase); 1.1.1.2 (alcohol dehydrogenase (NADP(+))); 1.1.1.21 (aldose reductase); 1.1.1.284 (S-(hydroxymethyl)glutathione dehydrogenase); 1.1.1.71 (alcohol dehydrogenase [NAD(P)(+)])

The same reaction in each source database:
- SABIO-RK 7124: NAD+ + 1-Pentanol = NADH + H+ + 1-Pentanal
- ModelSEED rxn36313 (alcohol dehydrogenase [NAD(P)+]; ALCOHOL-DEHYDROGENASE-NADP+-RXN.c.metaexp.CPD-9053_NAD_NADH_PENTANOL; alcohol dehydrogenase [NAD(P)]; alcohol:NAD(P)+ oxidoreductase; aldehyde reductase (NADPH/NADH); retinal reductase): NAD + 1-Pentanol = NADH + H+ + pentanal
